CERS4 (Homo sapiens): relations recorded in Comparative Toxicogenomics Database
This database curates links between chemicals and genes. Its gene-to-gene pairs are inferred by rule, often only because both genes are linked to the same chemical, so the cited papers may not show a direct effect.

CERS4 has its expression controlled by PPARA [PMID 19710929]; TGFB1 [PMID 30165855].
CERS4 is affected by 17beta-estradiol [PMID 30165855, 31614463]; 2,2',4,4',5,5'-hexachlorobiphenyl [PMID 34627992]; Aflatoxin B2 alpha [PMID 30157460]; Arsenic [PMID 25304211]; Arsenic Trioxide [PMID 22521957]; FR900359 [PMID 37730182]; Lactic Acid [PMID 30851411]; N(alpha)-methyl-L-tryptophan [PMID 31054353]; Resveratrol [PMID 20401667]; aflatoxin B1 [PMID 27153756, 30157460]; benzo[a]pyrene [PMID 27901495, 32234424]; benzo[e]pyrene [PMID 30157460]; bisphenol A [PMID 31601247]; cadmium atom [PMID 24376830]; caffeine [PMID 35688186]; copper(II) sulfate [PMID 19549813]; cosmetic [PMID 33325755]; cyclosporin A [PMID 20106945, 25562108]; doxorubicin [PMID 29803840]; flame retardant [PMID 33325755]; isotretinoin [PMID 20436886]; methapyrilene [PMID 30157460]; paracetamol [PMID 22230336, 26690555]; perfluorooctanoic acid [PMID 33325755]; phytoestrogen [PMID 33325755].
CERS4 is affected by pirinixic acid [PMID 19710929]; plasticiser [PMID 33325755]; potassium chromate [PMID 22714537]; silicon dioxide [PMID 25895662]; sodium arsenite [PMID 34032870]; valproic acid [PMID 23179753, 29154799].